Causal activity model. Organism: Homo sapiens.

1. cytokine activity, enabled by IFNB1 [PMID 6157094]
   input: IFNAR1 [PMID 7813427]; IFNAR2 [PMID 8798579, PMID 8969169]
   occurs in: extracellular region [PMID 6157094]
   part of: cytokine-mediated signaling pathway (part of innate immune response) [PMID 6157094, PMID 7813427]
   directly positively regulates (+) step 10 (IFNAR1 type I interferon receptor activity) [PMID 6157094]; step 2 (IFNAR2 type I interferon receptor activity) [PMID 6157094]
2. type I interferon receptor activity, enabled by IFNAR2 [PMID 7759950]
   input: JAK1 [PMID 7759950]
   occurs in: plasma membrane [PMID 7759950]
   part of: cellular response to interferon-beta (part of cell surface receptor signaling pathway via JAK-STAT) [PMID 7759950]
   directly positively regulates (+) step 3 (JAK1 non-membrane spanning protein tyrosine kinase activity) [PMID 7759950]
3. non-membrane spanning protein tyrosine kinase activity, enabled by JAK1 [PMID 8232552]
   input: TYK2 [PMID 8232552]
   occurs in: plasma membrane [PMID 34813358]
   part of: cell surface receptor signaling pathway via JAK-STAT [PMID 8232552]
   directly positively regulates (+) step 4 (TYK2 non-membrane spanning protein tyrosine kinase activity) [PMID 8232552]
4. non-membrane spanning protein tyrosine kinase activity, enabled by TYK2 [PMID 7526154, PMID 7657660]
   input: IFNAR1 [PMID 7526154, PMID 7657660]
   occurs in: plasma membrane [PMID 34813358]
   part of: cell surface receptor signaling pathway via JAK-STAT [PMID 7526154, PMID 7657660]
   directly positively regulates (+) step 8 (IFNAR1 JAK pathway signal transduction adaptor activity) [PMID 7526154, PMID 7657660]; step 5 (IFNAR1 JAK pathway signal transduction adaptor activity) [PMID 7526154, PMID 7657660]
5. JAK pathway signal transduction adaptor activity, enabled by IFNAR1 [PMID 8605876]
   input: STAT2 [PMID 8605876]; TYK2 [PMID 8605876]
   occurs in: plasma membrane [PMID 14532120]
   part of: cell surface receptor signaling pathway via JAK-STAT [PMID 8605876]
   directly positively regulates (+) step 6 (TYK2 non-membrane spanning protein tyrosine kinase activity) [PMID 8605876]
6. non-membrane spanning protein tyrosine kinase activity, enabled by TYK2 [PMID 8605876]
   input: STAT2 [PMID 8605876]
   occurs in: plasma membrane [PMID 34813358]
   part of: cell surface receptor signaling pathway via JAK-STAT (part of positive regulation of protein localization to nucleus) [PMID 8605876]
   directly positively regulates (+) step 7 (STAT2 DNA-binding transcription factor activity, RNA polymerase II-specific) [PMID 8605876]
7. DNA-binding transcription factor activity, RNA polymerase II-specific, enabled by STAT2 [PMID 9020188]
   occurs in: nucleus [PMID 23139419]
   part of: regulation of transcription by RNA polymerase II (part of cell surface receptor signaling pathway via JAK-STAT) [PMID 9020188]
8. JAK pathway signal transduction adaptor activity, enabled by IFNAR1 [PMID 34813358]
   input: TYK2 [PMID 34813358]; STAT1 [PMID 34813358]
   occurs in: plasma membrane [PMID 14532120]
   part of: cell surface receptor signaling pathway via JAK-STAT [PMID 7526154, PMID 7657660]
   directly positively regulates (+) step 9 (TYK2 non-membrane spanning protein tyrosine kinase activity) [PMID 34813358]
9. non-membrane spanning protein tyrosine kinase activity, enabled by TYK2 [PMID 7657660]
   input: STAT1 [PMID 7657660]
   occurs in: plasma membrane [PMID 34813358]
   part of: cell surface receptor signaling pathway via JAK-STAT (part of positive regulation of protein localization to nucleus) [PMID 7526154]
   directly positively regulates (+) step 15 (STAT1 DNA-binding transcription factor activity, RNA polymerase II-specific) [PMID 7657660]
10. type I interferon receptor activity, enabled by IFNAR1 [PMID 7813427]
   input: TYK2 [PMID 7813427]
   occurs in: plasma membrane [PMID 14532120]
   part of: cellular response to interferon-beta (part of cell surface receptor signaling pathway via JAK-STAT) [PMID 7813427]
   directly positively regulates (+) step 11 (TYK2 non-membrane spanning protein tyrosine kinase activity) [PMID 7813427]
11. non-membrane spanning protein tyrosine kinase activity, enabled by TYK2 [PMID 8232552]
   input: JAK1 [PMID 8232552]
   occurs in: extrinsic component of plasma membrane [PMID 34813358]
   part of: cell surface receptor signaling pathway via JAK-STAT [PMID 8232552]
   directly positively regulates (+) step 12 (JAK1 non-membrane spanning protein tyrosine kinase activity) [PMID 8232552]
12. non-membrane spanning protein tyrosine kinase activity, enabled by JAK1 [PMID 34813358]
   input: IFNAR2 [PMID 34813358]
   occurs in: plasma membrane [PMID 34813358]
   part of: cell surface receptor signaling pathway via JAK-STAT [PMID 7657660]
   directly positively regulates (+) step 13 (IFNAR2 JAK pathway signal transduction adaptor activity) [PMID 34813358]
13. JAK pathway signal transduction adaptor activity, enabled by IFNAR2 [PMID 34813358]
   input: STAT1 [PMID 34813358]; JAK1 [PMID 34813358]
   occurs in: plasma membrane [PMID 7759950]
   part of: cell surface receptor signaling pathway via JAK-STAT [PMID 7759950]
   directly positively regulates (+) step 14 (JAK1 non-membrane spanning protein tyrosine kinase activity) [PMID 34813358]
14. non-membrane spanning protein tyrosine kinase activity, enabled by JAK1 [PMID 7657660]
   input: STAT1 [PMID 7657660]
   occurs in: plasma membrane [PMID 34813358]
   part of: cell surface receptor signaling pathway via JAK-STAT (part of positive regulation of protein localization to nucleus) [PMID 7657660]
   directly positively regulates (+) step 15 (STAT1 DNA-binding transcription factor activity, RNA polymerase II-specific) [PMID 7657660]
15. DNA-binding transcription factor activity, RNA polymerase II-specific, enabled by STAT1 [PMID 28753426]
   occurs in: nucleus [PMID 28753426]
   part of: regulation of transcription by RNA polymerase II (part of cell surface receptor signaling pathway via JAK-STAT) [PMID 28753426]

Gene products: IFNAR1, IFNAR2, IFNB1, JAK1, STAT1, STAT2, TYK2

Model: Response to IFN-beta, leading to JAK-STAT activation (Human)